Relations of Homo sapiens DLG1 in PhosphoSitePlus, through Pathway Commons

DLG1 has its phosphorylation controlled by CDK1 [PMID 15729360, 19066288, 19307009, 20068231, 20643107, 21983960 and 8 more]; CDK2 [PMID 15729360, 19066288, 19307009, 20068231, 20643107, 21983960 and 8 more]; MAPK12 [PMID 15729360, 19066288, 19307009, 20068231, 20643107, 21983960 and 8 more]; MAPK7 [PMID 15729360, 19066288, 19307009, 20068231, 20643107, 21983960 and 8 more]; PRKCA [PMID 22027822].